Text mining of the figure suggests these Homo sapiens genes: EPO, EPOR, MFGE8, MERTK, CD36, GAS6

Caption: Release of the “find-me” signal, S1P, by dying cells upregulates EPO expression in phagocytic cells, such as macrophages. Signaling via the EPO-EPOR axis activates the PPARγ pathway, which increases levels of phagocytic receptors, such as MFGE8, MerTK, CD36, and Gas6. Mice in which EPO-EPOR signaling is disrupted display decreased clearance of dying cells and increased incidence of autoimmunity.
Paper: Bon EPOtit! S1P-Mediated EPO Signaling Whets a Macrophage’s Appetite for Apoptotic Cells. Joseph P. Kolb, et al. Immunity. ;44(2):209-211. PMC5578700, F1
Pathway figure: Bon EPOtit! S1P-Mediated EPO Signaling Whets a Macrophage’s Appetite for Apoptotic Cells
